Pathway figure: Low intensity treadmill running on mdx muscle pathological changes
Paper: Beneficial Role of Exercise in the Modulation of mdx Muscle Plastic Remodeling and Oxidative Stress. Monica Frinchi, et al. Antioxidants (Basel). 2021 Apr;10(4):558. PMC8066278, F2

Caption: Effects of low intensity treadmill running on mdx muscle pathological changes. Exercise can reverse: (a) Inflammatory response, by inducing a shift of macrophage population from to M1 pro-inflammatory type to the regenerative M2 type, and by modulating inflammatory pathways and molecules, including NF-kB (Nuclear factor-kB), CCL2 (Monocyte chemoattractant protein-1), Adiponectin and PGC-1α (Peroxisome proliferator-activated receptor gamma coactivator 1-alpha); (b) Fibrosis, by reducing collagen deposition; (c) Muscle degeneration, likely by activating satellite cells; (d) Oxidative stress and metabolic impairment, and the related mitochondria and SR (sarcoplasmic reticulum) stress, NOX (NADPH oxidase) and XO (xanthine oxidase) hyperactivation, by inducing activation of antioxidants, mitochondria metabolism and PGC-1α pathway. Created with BioRender.com.
